Selenoamino acid metabolism in Escherichia coli DH1
Subsystem of iEcDH1_1363, a genome-scale metabolic model of Escherichia coli DH1. It holds 1 reaction and 1 gene.
The model file names no subsystems; reactions are grouped by the subsystem or pathway that their identifiers have in BiGG, VMH, KEGG or MetaCyc, so a group may be only a fragment of its pathway.

- ATP + H2O + Selenide -> AMP + Phosphate + Selenophosphate in the cytosol. Selenophosphate synthase (EC 2.7.9.3), encoded by EcDH1_1878. Rhea 18740, 18739; KEGG R03595; MetaNetX MNXR104322.